One subsystem of OptFlux repository model iYali4, a genome-scale metabolic model of Yarrowia lipolytica CLIB122: 20 reactions.

1. 1D-myo-inositol 1-phosphate transport
   1D-myo-inositol 1-phosphate_C6H11O9P [endoplasmic reticulum] <-> 1D-myo-inositol 1-phosphate_C6H11O9P [cytoplasm]

2. ADP transport
   ADP_C10H15N5O10P2 [cytoplasm] <-> ADP_C10H15N5O10P2 [endoplasmic reticulum]

3. ATP transport
   ATP_C10H16N5O13P3 [cytoplasm] <-> ATP_C10H16N5O13P3 [endoplasmic reticulum]

4. CO2 transport
   carbon dioxide_CO2 [cytoplasm] <-> carbon dioxide_CO2 [endoplasmic reticulum]

5. coenzyme A transport
   coenzyme A_C21H36N7O16P3S [cytoplasm] <-> coenzyme A_C21H36N7O16P3S [endoplasmic reticulum]

6. dolichol phosphate transport
   dolichyl phosphate_C20H37O4P(C5H8)n [cytoplasm] <-> dolichyl phosphate_C20H37O4P(C5H8)n [endoplasmic reticulum]

7. ergosta-5,6,22,24,(28)-tetraen-3beta-ol transport
   ergosta-5,7,22,24(28)-tetraen-3beta-ol_C28H42O [cytoplasm] <-> ergosta-5,7,22,24(28)-tetraen-3beta-ol_C28H42O [endoplasmic reticulum]

8. ergosterol transport
   ergosterol_C28H44O [endoplasmic reticulum] <-> ergosterol_C28H44O [cytoplasm]

9. H+ diffusion
   H+_p+1 [cytoplasm] <-> H+_p+1 [endoplasmic reticulum]

10. hexacosanoyl-CoA transport
   hexacosanoyl-CoA_C47H86N7O17P3S [cytoplasm] <-> hexacosanoyl-CoA_C47H86N7O17P3S [endoplasmic reticulum]

11. L-serine transport
   L-serine_C3H7NO3 [cytoplasm] <-> L-serine_C3H7NO3 [endoplasmic reticulum]

12. mannan transport
   mannan [cytoplasm] <-> mannan [endoplasmic reticulum]

13. NADP(+) transport
   NADP(+)_C21H28N7O17P3 [cytoplasm] <-> NADP(+)_C21H28N7O17P3 [endoplasmic reticulum]

14. NADPH transport
   NADPH_C21H30N7O17P3 [cytoplasm] <-> NADPH_C21H30N7O17P3 [endoplasmic reticulum]

15. O2 transport
   oxygen_O2 [cytoplasm] <-> oxygen_O2 [endoplasmic reticulum]

16. palmitoyl-CoA transport
   palmitoyl-CoA_C37H66N7O17P3S [cytoplasm] <-> palmitoyl-CoA_C37H66N7O17P3S [endoplasmic reticulum]

17. squalene transport
   squalene_C30H50 [cytoplasm] <-> squalene_C30H50 [endoplasmic reticulum]

18. squalene-2,3-epoxide transport
   (S)-2,3-epoxysqualene_C30H50O [endoplasmic reticulum] <-> (S)-2,3-epoxysqualene_C30H50O [cytoplasm]

19. tetracosanoyl-CoA transport
   tetracosanoyl-CoA_C45H82N7O17P3S [cytoplasm] <-> tetracosanoyl-CoA_C45H82N7O17P3S [endoplasmic reticulum]

20. water diffusion
   H2O_H2O [cytoplasm] <-> H2O_H2O [endoplasmic reticulum]

Subsystem: Transport, ER